Organism: Escherichia coli K-12 MG1655
EC: 3.1.3.11
General function: Involved in glycerol metabolic process
Specific function: Specific function unknown

Reactions
Fructose 6-phosphate + Phosphate => Fructose 1,6-bisphosphate + Water
Fructose 1,6-bisphosphate + Water => Phosphate + D-tagatofuranose 6-phosphate

Pathways
Gluconeogenesis from L-malic acid (PW000819); glycerol metabolism (PW000914); glycerol metabolism II (PW000915); glycerol metabolism III (sn-glycero-3-phosphoethanolamine) (PW000916); glycerol metabolism IV (glycerophosphoglycerol) (PW000917); glycerol metabolism V (glycerophosphoserine) (PW000918); glycolysis and pyruvate dehydrogenase (PW000785)

Metabolites
D-tagatofuranose 6-phosphate; Fructose 1,6-bisphosphate; Fructose 6-phosphate; Inorganic phosphate; Phosphate; Water

Gene Ontology
Process: alcohol metabolic process; alditol metabolic process; glycerol metabolic process; metabolic process; polyol metabolic process; small molecule metabolic process

References
PMID 2546007, PMID 9278503, PMID 16738553

Protein: Uncharacterized protein yggF (yggF, b2930, UniProt P21437)